Curated chemical-gene interactions, Comparative Toxicogenomics Database
Organism: Bos taurus

The compound binds to protein:
- ALB (PMID 21604782)

Compound: pyrene (MeSH C030984)
